Reaction: Phosphatidylethanolamine(18:0/20:4(5Z,8Z,11Z,14Z)) (MNXM1093872) + CoA (MNXM727276) = (5Z,8Z,11Z,14Z)-eicosatetraenoyl-CoA (MNXM1104493) + 1-octadecanoyl-sn-glycero-3-phosphoethanolamine (MNXM722840)
Not balanced or not checked.

The same reaction in each source database:
- BiGG: Coenzyme A + Phosphatidylethanolamine(18:0/20:4(5Z,8Z,11Z,14Z)) = C20:4-CoA + 1-Acyl-sn-glycero-3-phosphoethanolamine (n-C18:0)

Names: 2-lysophosphatidylethanolamine O-acyl transferase (18:0/20:4(5Z,8Z,11Z,14Z))

Source identifiers: BiGG LPEAT_STC_ARA_sn2_c
MetaNetX MNXR159426
